TSPAN13
Organism: Homo sapiens
Protein name: Tetraspanin-13

Ligands in cell-cell communication lists:
TSPAN5 (Tetraspanin-5): listed by Cellinker (via LIANA), NicheNet v2